MetaCyc pathway class: Cytokinin Biosynthesis

ModelSEED biochemistry holds 59 reactions in this class.

Broader classes: Plant Hormone Biosynthesis; Hormone Biosynthesis

Pathways whose reactions all fall in this class (6):
- cis-zeatin biosynthesis (9 reactions)
- cytokinin-O-glucosides biosynthesis (8 reactions)
- cytokinins 7-N-glucoside biosynthesis (14 reactions)
- cytokinins 9-N-glucoside biosynthesis (12 reactions)
- lupinate biosynthesis (1 reactions)
- trans-zeatin biosynthesis (15 reactions)